Reaction: H2O + 2-Aminobenzoyl-SQQP-3-nitrotyrosine-D <-> QP-3-nitrotyrosine-D + 2-Aminobenzoyl-SQ (SABIO-RK)

Hordeum vulgare: Cysteine endopeptidases (EC 3.4.22). Source: Substrate specificity of barley cysteine endoproteases EP-A and EP-B (PMID 9576795).
  H2O + 2-Aminobenzoyl-SQQP-3-nitrotyrosine-D => 2-Aminobenzoyl-SQ + QP-3-nitrotyrosine-D